hsa-miR-643
Homo sapiens, DIANA-TarBase

Experimentally supported targets (57):
ALDOA ARHGEF18 ARL5B B3GNT2 BACH1 CDK6 CERS6 CHUK CLASP1 CLIC2 COA1 CSE1L CTTNBP2NL DHX32 EDRF1 EIF4G3 EPG5 FAM114A1 FOXN2 GNPTG HMGCR IPO11 KALRN KMT2A LDLRAD4
MKLN1 MYH11 N4BP2L2 NAA25 NFE2L2 NUP205 PAK2 PARP4 PPM1K PPP2R1B PTAR1 RHOH RORA SERPINB9 SGMS1 SKIL SLC12A6 SP1 STAM2 TALDO1 TKT TMEM147 TMEM170A TMEM39B TOX
TPR U2AF2 USP15 ZC3H7A ZMYM2 ZNF431 ZNF562
